ModelSEED biochemistry: reactions without an EC number (Primary Database) (part 74 of 108)

21104 reactions.

(3R)-hydroxy-(5Z)-dodecenoyl-[ACP] <=> H2O + (2E,5Z)-dodecadienoyl-[ACP]
  54948, rxn53794; Rhea 54948, 54949, 54950, 54951; not balanced as written (CPDFORMERROR)
ATP + CoA + Nonanoate <=> PPi + AMP + Nonanoyl-CoA
  54952, rxn53795; dG'0 -3.2 +/- 1.6 kcal/mol (dGPredictor); Rhea 54952, 54953, 54954, 54955
ATP + CoA + OPC-6 <=> PPi + AMP + OPC6-CoA
  54956, rxn53796; dG'0 -2.8 +/- 0.4 kcal/mol (eQuilibrator); Rhea 54956, 54957, 54958, 54959
ATP + CoA + dinor-OPDA <=> PPi + AMP + dinor-OPDA-CoA
  54960, rxn53797; dG'0 -3.2 +/- 1.6 kcal/mol (dGPredictor); Rhea 54960, 54961, 54962, 54963
Phosphate + H+ + hexadecanoyl-acp <=> ACP + palmitoyl phosphate
  54964, rxn53798; Rhea 54964, 54965, 54966, 54967; not balanced as written (CI:-1)
Glycerol-3-phosphate + palmitoyl phosphate <=> Phosphate + 1-Palmitoylglycerol 3-phosphate
  54968, rxn53799; dG'0 -4.8 +/- 0.6 kcal/mol (eQuilibrator); Rhea 54968, 54969, 54970, 54971
H+ + 1-Palmitoylglycerol 3-phosphate + hexadecanoyl-acp <=> ACP + dipalmitoyl phosphatidate
  54972, rxn53800; Rhea 54972, 54973, 54974, 54975; not balanced as written (CI:-1)
H2O + (S)-3-Hydroxytetradecanoyl-CoA => CoA + H+ + (3S)-hydroxytetradecanoate
  54976, rxn53801; dG'0 -7.0 +/- 0.4 kcal/mol (eQuilibrator); Rhea 54976, 54977, 54978, 54979
2 GDP-mannose + alpha-D-Man-(1->2)-alpha-D-Man-(1->2)-[alpha-D-Man-(1->3)-alpha-D-Man-(1->3)-alpha-D-Man-(1->2)-alpha-D-Man-(1->2)](n)-alpha-D-Man-(1->3)-alpha-D-Man-(1->3)-alpha-D-Man-(1->3)-alpha-D-GlcNAc-di-trans,octa-cis-undecaprenyl diphosphate <=> 2 GDP + 2 H+ + [alpha-D-Man-(1->3)-alpha-D-Man-(1->3)-alpha-D-Man-(1->2)-alpha-D-Man-(1->2)](n+1)-alpha-D-Man-(1->3)-alpha-D-Man-(1->3)-alpha-D-Man-(1->3)-alpha-D-GlcNAc-di-trans,octa-cis-undecaprenyl diphosphate
  54980, rxn53802; Rhea 54980, 54981, 54982, 54983; not balanced as written (CPDFORMERROR)
a ubiquinol <=> 2 H+ + 2 e- + a ubiquinone
  54984, rxn53803; Rhea 54984, 54985, 54986, 54987; not balanced as written (CPDFORMERROR)
H2O + O2 + L-Glutamate + FMN + 3 Sulfur-Acceptors <=> CO2 + 2-Oxoglutarate + 7 H+ + 3 Donor-H2 + 8-amino-8-demethylriboflavin 5'-phosphate
  54992, rxn53804; Rhea 54992, 54993, 54994, 54995; not balanced as written (CI:6)
UDPglucuronate + 3-O-([beta-D-GalNAc-(1->4)-beta-D-GlcA-(1->3)](n)-beta-D-GalNAc-(1->4)-beta-D-GlcA-(1->3)-beta-D-Gal-(1->3)-beta-D-Gal-(1->4)-beta-D-Xyl)-L-seryl-[protein] <=> UDP + H+ + 3-O-(beta-D-GlcA-(1->3)-[beta-D-GalNAc-(1->4)-beta-D-GlcA-(1->3)](n)-beta-D-GalNAc-(1->4)-beta-D-GlcA-(1->3)-beta-D-Gal-(1->3)-beta-D-Gal-(1->4)-beta-D-Xyl)-L-seryl-[protein]
  54996, rxn53805; Rhea 54996, 54997, 54998, 54999; not balanced as written (CPDFORMERROR)
UDP-GalNAc + 3-O-(beta-D-GlcA-(1->3)-[beta-D-GalNAc-(1->4)-beta-D-GlcA-(1->3)](n)-beta-D-GalNAc-(1->4)-beta-D-GlcA-(1->3)-beta-D-Gal-(1->3)-beta-D-Gal-(1->4)-beta-D-Xyl)-L-seryl-[protein] <=> UDP + H+ + 3-O-([beta-D-GalNAc-(1->4)-beta-D-GlcA-(1->3)](n+1)-beta-D-GalNAc-(1->4)-beta-D-GlcA-(1->3)-beta-D-Gal-(1->3)-beta-D-Gal-(1->4)-beta-D-Xyl)-L-seryl-[protein]
  55000, rxn53806; Rhea 55000, 55001, 55002, 55003; not balanced as written (CPDFORMERROR)
NADPH + O2 + 1-Hydroxymenth-8-en-2-one => H2O + NADP + 3-Isopropenyl-6-oxoheptanoates
  55004, rxn53807; Rhea 55004, 55005, 55006, 55007
NADPH + O2 + H+ + Menthones => H2O + NADP + 7-Isopropyl-4-methyloxepan-2-one
  55016, rxn53808; Rhea 55016, 55017, 55018, 55019
O2 + Tabersonine + reduced [NADPH--hemoprotein reductase] <=> H2O + H+ + (3R)-3-hydroxy-1,2-didehydro-2,3-dihydrotabersonine + oxidized [NADPH--hemoprotein reductase]
  55024, rxn53809; Rhea 55024, 55025, 55026, 55027; not balanced as written (CPDFORMERROR)
S-Adenosyl-L-methionine + an N(2)-[(3R)-3-(2-saturated-acyloxy)acyl]-L-ornithine lipid <=> S-Adenosyl-homocysteine + H+ + an N-methylornithine lipid
  55028, rxn53810; Rhea 55028, 55029, 55030, 55031
S-Adenosyl-L-methionine + an N-methylornithine lipid <=> S-Adenosyl-homocysteine + H+ + an N,N-dimethylornithine lipid
  55032, rxn53811; Rhea 55032, 55033, 55034, 55035
S-Adenosyl-L-methionine + an N,N-dimethylornithine lipid <=> S-Adenosyl-homocysteine + H+ + an N,N,N-trimethylornithine lipid
  55036, rxn53812; Rhea 55036, 55037, 55038, 55039
H+ + Malonyl-acyl-carrierprotein- + (9Z)-hexadecenoyl-[ACP] <=> CO2 + ACP + 3-oxo-(11Z)-octadecenoyl-[ACP]
  55040, rxn53813; Rhea 55040, 55041, 55042, 55043; not balanced as written (CPDFORMERROR)
H2O + (3E,5Z)-dodecadienoyl-CoA => CoA + H+ + (3E,5Z)-dodecadienoate
  55048, rxn53814; dG'0 -7.0 +/- 0.4 kcal/mol (eQuilibrator); Rhea 55048, 55049, 55050, 55051
H2O + Pentanoyl-CoA => CoA + H+ + Valerate
  55052, rxn53815; dG'0 -6.7 +/- 1.5 kcal/mol (dGPredictor); Rhea 55052, 55053, 55054, 55055
2 O2 + CPD-19821 + 2 reduced [NADPH--hemoprotein reductase] <=> 3 H2O + 3 H+ + 12-carboxyjasmonoyl-L-amino-acids + 2 oxidized [NADPH--hemoprotein reductase]
  55056, rxn53816; Rhea 55056, 55057, 55058, 55059; not balanced as written (CPDFORMERROR)
O2 + CPD-19821 + reduced [NADPH--hemoprotein reductase] <=> 2 H2O + H+ + 12-oxojasmonoyl-L-amino-acids + oxidized [NADPH--hemoprotein reductase]
  55060, rxn53817; Rhea 55060, 55061, 55062, 55063; not balanced as written (CPDFORMERROR)
H2O + 4-methylpentanoyl-CoA => CoA + H+ + 4-methylpentanoate
  55064, rxn53818; dG'0 -6.7 +/- 1.5 kcal/mol (dGPredictor); Rhea 55064, 55065, 55066, 55067
O2 + 12-oxojasmonoyl-L-amino-acids + reduced [NADPH--hemoprotein reductase] <=> H2O + 2 H+ + 12-carboxyjasmonoyl-L-amino-acids + oxidized [NADPH--hemoprotein reductase]
  55068, rxn53819; Rhea 55068, 55069, 55070, 55071; not balanced as written (CPDFORMERROR)
H+ + 2-Oxobutyrate => CO2 + Propanal
  55072, rxn53820; dG'0 -4.1 +/- 0.8 kcal/mol (Group contribution); Rhea 55072, 55073, 55074, 55075
H2O + (R)-3-hydroxyvaleryl-CoA => CoA + H+ + (3R)-3-hydroxypentanoate
  55084, rxn53821; dG'0 -7.0 +/- 0.4 kcal/mol (eQuilibrator); Rhea 55084, 55085, 55086, 55087
S-Adenosyl-L-methionine + eburicol <=> S-Adenosyl-homocysteine + H+ + (24Z)-ethylidenelanosterol
  55088, rxn53822; Rhea 55088, 55089, 55090, 55091
H2O + (3S)-3-hydroxypentanoyl-CoA => CoA + H+ + (3S)-3-hydroxypentanoate
  55096, rxn53823; dG'0 -7.0 +/- 0.4 kcal/mol (eQuilibrator); Rhea 55096, 55097, 55098, 55099
NADPH + H+ + 3-oxopentanoyl-[ACP] <=> NADP + (3R)-hydroxypentanoyl-[ACP]
  55100, rxn53824; Rhea 55100, 55101, 55102, 55103; not balanced as written (CPDFORMERROR)
NADPH + H+ + 3-oxoheptanoyl-[ACP] <=> NADP + (3R)-hydroxyheptanoyl-[ACP]
  55104, rxn53825; Rhea 55104, 55105, 55106, 55107; not balanced as written (CPDFORMERROR)
NADPH + H+ + 3-oxononanoyl-[ACP] <=> NADP + (3R)-hydroxynonanoyl-[ACP]
  55108, rxn53826; Rhea 55108, 55109, 55110, 55111; not balanced as written (CPDFORMERROR)
NADPH + H+ + 4-methyl-3-oxo-pentanoyl-ACP <=> NADP + (3R)-hydroxy-4-methylpentanoyl-[ACP]
  55112, rxn53827; Rhea 55112, 55113, 55114, 55115; not balanced as written (CPDFORMERROR)
NADPH + H+ + 5-methyl-3-oxo-hexanoyl-ACP <=> NADP + (3R)-hydroxy-5-methylhexanoyl-[ACP]
  55116, rxn53828; Rhea 55116, 55117, 55118, 55119; not balanced as written (CPDFORMERROR)
NADPH + H+ + 4-methyl-3-oxo-hexanoyl-ACP <=> NADP + (3R)-hydroxy-4-methylhexanoyl-[ACP]
  55120, rxn53829; Rhea 55120, 55121, 55122, 55123; not balanced as written (CPDFORMERROR)
NADH + H+ + (2E)-5-methylhexenoyl-[ACP] <=> NAD + 5-methyl-hexanoyl-ACP
  55124, rxn53830; Rhea 55124, 55125, 55126, 55127; not balanced as written (CPDFORMERROR)
(3R)-hydroxy-5-methylhexanoyl-[ACP] <=> H2O + (2E)-5-methylhexenoyl-[ACP]
  55128, rxn53831; Rhea 55128, 55129, 55130, 55131; not balanced as written (CPDFORMERROR)
ATP + D-Alanine + holo-[D-alanyl-carrier protein] <=> PPi + AMP + D-alanyl-[D-alanyl-carrier protein]
  55132, rxn53832; Rhea 55132, 55133, 55134, 55135; not balanced as written (CPDFORMERROR)
(D-alanyl)adenylate + holo-[D-alanyl-carrier protein] <=> AMP + H+ + D-alanyl-[D-alanyl-carrier protein]
  55140, rxn53833; Rhea 55140, 55141, 55142, 55143; not balanced as written (CPDFORMERROR)
H+ + 2 oxidized [electron-transfer flavoprotein] + L-prolyl-[peptidyl-carrier protein] <=> 2 Reduced electron-transferring flavoprotein + (1H-pyrrole-2-carbonyl)-[peptidyl-carrier protein]
  55152, rxn53834; Rhea 55152, 55153, 55154, 55155; not balanced as written (CPDFORMERROR)
GSH + H+ + H2S + a_quinone <=> S-Sulfanylglutathione + a quinol
  55156, rxn53835; Rhea 55156, 55157, 55158, 55159
CoM + HTP + 2 oxidized [2Fe-2S]-[ferredoxin] <=> 2 H+ + CoM-S-S-CoB + 2 reduced [2Fe-2S]-[ferredoxin]
  55160, rxn53836; Rhea 55160, 55161, 55162, 55163; not balanced as written (CPDFORMERROR)
NADPH + O2 + H+ + a jasmonyl-L-isoleucinate => H2O + NADP + L-isoleucine-12-hydroxyjasmonate
  55164, rxn53837; Rhea 55164, 55165, 55166, 55167
ATP + H+ + [TtuB sulfur-carrier protein]-C-terminal Gly-Gly <=> PPi + [TtuB sulfur-carrier protein]-C-terminal Gly-Gly-AMP
  55168, rxn53838; Rhea 55168, 55169, 55170, 55171; not balanced as written (CPDFORMERROR)
O2 + 2-Oxoglutarate + Hexanoyl-CoA => CO2 + Succinate + 2-hydroxyhexanoyl-CoA
  55172, rxn53839; Rhea 55172, 55173, 55174, 55175
O2 + 2-Oxoglutarate + Butyryl-CoA => CO2 + Succinate + 2-hydroxybutanoyl-CoA
  55176, rxn53840; Rhea 55176, 55177, 55178, 55179
O2 + 2-Oxoglutarate + 3-methylnonanoyl-CoA => CO2 + Succinate + 2-hydroxy-3-methylnonanoyl-CoA
  55180, rxn53841; Rhea 55180, 55181, 55182, 55183
O2 + 2-Oxoglutarate + 3-methylundecanoyl-CoA => CO2 + Succinate + 2-hydroxy-3-methylundecanoyl-CoA
  55184, rxn53842; Rhea 55184, 55185, 55186, 55187
ATP + H2S + 5-methyluridine(54) in tRNA <=> PPi + AMP + 5-methyl-2-thiouridine(54) in tRNA
  55188, rxn53843; Rhea 55188, 55189, 55190, 55191; not balanced as written (CPDFORMERROR)
O2 + 2-Oxoglutarate + 3-methyldodecanoyl-CoA => CO2 + Succinate + 2-hydroxy-3-methyldodecanoyl-CoA
  55192, rxn53844; Rhea 55192, 55193, 55194, 55195
2-hydroxyoctadecanoyl-CoA <=> Formyl-CoA + heptadecanal
  55196, rxn53845; Rhea 55196, 55197, 55198, 55199
Formyl-CoA + Pentadecanal => (R)-2-hydroxy-hexadecanoyl-CoA
  55212, rxn53846; Rhea 55212, 55213, 55214, 55215
3 O2 + 5 H+ + 4,4-Dimethyl-5alpha-cholest-7-en-3beta-ol + 6 Fe(II)-[cytochrome b5] <=> 4 H2O + 3beta-Hydroxy-4beta-methyl-5alpha-cholest-7-ene-4alpha-carboxylate + 6 Fe(III)-[cytochrome b5]
  55220, rxn53847; Rhea 55220, 55221, 55222, 55223; not balanced as written (CPDFORMERROR)
O2 + 2 H+ + 4,4-Dimethyl-5alpha-cholest-7-en-3beta-ol + 2 Fe(II)-[cytochrome b5] <=> H2O + 4beta-Hydroxymethyl-4alpha-methyl-5alpha-cholest-7-en-3beta-ol + 2 Fe(III)-[cytochrome b5]
  55224, rxn53848; Rhea 55224, 55225, 55226, 55227; not balanced as written (CPDFORMERROR)
O2 + 2 H+ + 4beta-Hydroxymethyl-4alpha-methyl-5alpha-cholest-7-en-3beta-ol + 2 Fe(II)-[cytochrome b5] <=> 2 H2O + 3beta-Hydroxy-4beta-methyl-5alpha-cholest-7-ene-4alpha-carbaldehyde + 2 Fe(III)-[cytochrome b5]
  55228, rxn53849; Rhea 55228, 55229, 55230, 55231; not balanced as written (CPDFORMERROR)
O2 + H+ + 3beta-Hydroxy-4beta-methyl-5alpha-cholest-7-ene-4alpha-carbaldehyde + 2 Fe(II)-[cytochrome b5] <=> H2O + 3beta-Hydroxy-4beta-methyl-5alpha-cholest-7-ene-4alpha-carboxylate + 2 Fe(III)-[cytochrome b561]
  55232, rxn53850; Rhea 55232, 55233, 55234, 55235; not balanced as written (CPDFORMERROR)
H2O + 1-octadecanoyl-2-(9Z-octadecenoyl)-sn-glycero-3-phospho-(N-hexadecanoyl)-serine => H+ + Oleate + 1-octadecanoyl-2-hydroxy-sn-glycero-3-phospho-(N-hexadecanoyl)-serine
  55236, rxn53851; dG'0 -6.7 +/- 0.6 kcal/mol (eQuilibrator); Rhea 55236, 55237, 55238, 55239
H2O + 1-(1Z-octadecenoyl)-2-(9Z-octadecenoyl)-sn-glycero-3-phospho-N-hexadecanoyl-ethanolamine => H+ + Oleate + 1-O-(1Z-octadecenyl)-sn-glycero-3-phospho-N-hexadecanoyl-ethanolamine
  55240, rxn53852; dG'0 -6.7 +/- 0.6 kcal/mol (eQuilibrator); Rhea 55240, 55241, 55242, 55243
3 O2 + 5 H+ + 14-Demethyllanosterol + 6 Fe(II)-[cytochrome b5] <=> 4 H2O + 4alpha-Methylzymosterol-4-carboxylate + 6 Fe(III)-[cytochrome b5]
  55244, rxn53853; Rhea 55244, 55245, 55246, 55247; not balanced as written (CPDFORMERROR)
1,2-(9Z-octadecenoyl)-sn-glycero-3-phosphoethanolamine + 1-octadecanoyl-2-hexadecanoyl-sn-glycero-3-phosphocholine <=> H+ + 2-hexadecanoyl-sn-glycero-3-phosphocholine + N-octadecanoyl-1,2-di-(9Z-octadecenoyl)-sn-glycero-3-phosphoethanolamine
  55248, rxn53854; dG'0 -4.5 +/- 0.7 kcal/mol (eQuilibrator); Rhea 55248, 55249, 55250, 55251
1,2-(9Z-octadecenoyl)-sn-glycero-3-phosphoethanolamine + 1-hexadecanoyl-2-octadecanoyl-sn-glycero-3-phosphocholine <=> H+ + 2-octadecanoyl-sn-glycero-3-phosphocholine + N-hexadecanoyl-1,2-di-(9Z-octadecenoyl)-sn-glycero-3-phosphoethanolamine
  55252, rxn53855; dG'0 -4.5 +/- 0.7 kcal/mol (eQuilibrator); Rhea 55252, 55253, 55254, 55255
1,2-(9Z-octadecenoyl)-sn-glycero-3-phosphoethanolamine + 1,2-di-(5Z,8Z,11Z,14Z-eicosatetraenoyl)-sn-glycero-3-phosphocholine <=> H+ + 2-(5Z,8Z,11Z,14Z)-eicosatetraenoyl-sn-glycero-3-phosphocholine + N-(5Z,8Z,11Z,14Z-eicosatetraenoyl)-1,2-di-(9Z-octadecenoyl)-sn-glycero-3-phosphoethanolamine
  55256, rxn53856; dG'0 -4.5 +/- 0.7 kcal/mol (eQuilibrator); Rhea 55256, 55257, 55258, 55259
2 1,2-(9Z-octadecenoyl)-sn-glycero-3-phosphoethanolamine <=> H+ + 2-(9Z-octadecenoyl)-sn-glycero-3-phosphoethanolamine + N,1,2-tri-(9Z-octadecenoyl)-sn-glycero-3-phosphoethanolamine
  55260, rxn53857; dG'0 -4.5 +/- 0.7 kcal/mol (eQuilibrator); Rhea 55260, 55261, 55262, 55263
N-(30-hydroxytriacontanoyl)-sphing-4-enine + 1,2,3-tri-(9Z,12Z)-octadecadienoylglycerol <=> N-(30-(9Z,12Z-octadecadienoyloxy)-tricontanoyl)-sphing-4-enine + di-(9Z,12Z)-octadecadienoylglycerol
  55264, rxn53858; Rhea 55264, 55265, 55266, 55267; not balanced as written (MI:C:-18/H:-32/O:-1/R:2)
11-cis-Retinol + Myristoyl-CoA <=> CoA + 11-cis-retinyl tetradecanoate
  55272, rxn53859; dG'0 -1.3 +/- 0.6 kcal/mol (eQuilibrator); Rhea 55272, 55273, 55274, 55275
Myristoyl-CoA + 9-cis-Retinol <=> CoA + 9-cis-retinyl tetradecanoate
  55276, rxn53860; dG'0 -1.3 +/- 0.6 kcal/mol (eQuilibrator); Rhea 55276, 55277, 55278, 55279
Myristoyl-CoA + 13-cis-Retinol <=> CoA + 13-cis-retinyl tetradecanoate
  55280, rxn53861; dG'0 -1.3 +/- 0.6 kcal/mol (eQuilibrator); Rhea 55280, 55281, 55282, 55283
Retinol + Myristoyl-CoA <=> CoA + all-trans-retinyl tetradecanoate
  55284, rxn53862; dG'0 -5.0 +/- 0.6 kcal/mol (eQuilibrator); Rhea 55284, 55285, 55286, 55287
Myristoyl-CoA + 1-tetradecanol <=> CoA + tetradecanyl tetradecanoate
  55288, rxn53863; dG'0 -1.3 +/- 0.6 kcal/mol (eQuilibrator); Rhea 55288, 55289, 55290, 55291
S-Adenosyl-L-methionine + pseudouridine(54) in tRNA <=> S-Adenosyl-homocysteine + H+ + N(1)-methylpseudouridine(54) in tRNA
  55292, rxn53864; Rhea 55292, 55293, 55294, 55295; not balanced as written (CPDFORMERROR)
Palmitoyl-CoA + 13-cis-Retinol <=> CoA + 13-cis-retinyl hexadecanoate
  55296, rxn53865; dG'0 -0.7 +/- 0.6 kcal/mol (eQuilibrator); Rhea 55296, 55297, 55298, 55299
1-Palmitoylglycerol 3-phosphate + (4Z,7Z,10Z,13Z,16Z,19Z)-Docosahexaenoyl-CoA <=> CoA + 1-hexadecanoyl-2-(4Z,7Z,10Z,13Z,16Z,19Z-docosahexaenoyl)-sn-glycero-3-phosphate
  55300, rxn53866; dG'0 -0.3 +/- 0.6 kcal/mol (eQuilibrator); Rhea 55300, 55301, 55302, 55303
Linoleoyl-CoA + 1-octadecanoyl-sn-glycerol 3-phosphate <=> CoA + 1-18:0-2-18:2-phosphatidate
  55304, rxn53867; dG'0 -0.3 +/- 0.6 kcal/mol (eQuilibrator); Rhea 55304, 55305, 55306, 55307
(4Z,7Z,10Z,13Z,16Z,19Z)-Docosahexaenoyl-CoA + 1-octadecanoyl-sn-glycerol 3-phosphate <=> CoA + 1-octadecanoyl-2-(4Z,7Z,10Z,13Z,16Z,19Z-docosahexaenoyl)-sn-glycero-3-phosphate
  55308, rxn53868; dG'0 -0.3 +/- 0.6 kcal/mol (eQuilibrator); Rhea 55308, 55309, 55310, 55311
1-Acyl-sn-glycerol 3-phosphate + (4Z,7Z,10Z,13Z,16Z,19Z)-Docosahexaenoyl-CoA <=> CoA + 1-(9Z-octadecenoyl)-2-(4Z,7Z,10Z,13Z,16Z,19Z-docosahexaenoyl)-sn-glycero-3-phosphate
  55312, rxn53869; dG'0 -0.3 +/- 0.6 kcal/mol (eQuilibrator); Rhea 55312, 55313, 55314, 55315
1,2-diheptanoyl-sn-glycero-3-phosphocholine + all-trans-retinol--[retinol-binding protein] <=> 2-heptanoyl-sn-glycero-3-phosphocholine + all-trans-retinyl heptanoate + apo--[retinol-binding protein]
  55320, rxn53870; Rhea 55320, 55321, 55322, 55323; not balanced as written (CPDFORMERROR)
S-Adenosyl-L-methionine + 3prime-Hydroxy-Flavones <=> S-Adenosyl-homocysteine + H+ + a 3'-methoxyflavone
  55332, rxn53871; Rhea 55332, 55333, 55334, 55335
S-Adenosyl-L-methionine + a 5'-hydroxy-3'-methoxyflavone <=> S-Adenosyl-homocysteine + H+ + a 3',5'-dimethoxyflavone
  55336, rxn53872; Rhea 55336, 55337, 55338, 55339
Oleoyl-CoA + Selachyl alcohol <=> CoA + 1-O-(9Z-octadecenyl)-mono-(9Z-octadecenoyl)-glycerol
  55340, rxn53873; Rhea 55340, 55341, 55342, 55343; not balanced as written (MI:C:-18/H:-34/O:-1/R:2)
Oleoyl-CoA + 1-O-(9Z-octadecenyl)-mono-(9Z-octadecenoyl)-glycerol <=> CoA + 1-O-(9Z-octadecenyl)-2,3-di-(9Z-octadecenoyl)glycerol
  55344, rxn53874; Rhea 55344, 55345, 55346, 55347; not balanced as written (MI:C:18/H:34/O:1/R:-2)
Retinol <=> 9-cis-Retinol
  55348, rxn53875; dG'0 -3.7 +/- 0.6 kcal/mol (eQuilibrator); Rhea 55348, 55349, 55350, 55351
Retinol <=> 13-cis-Retinol
  55352, rxn53876; dG'0 -3.7 +/- 0.6 kcal/mol (eQuilibrator); Rhea 55352, 55353, 55354, 55355
11-cis-Retinol <=> 13-cis-Retinol
  55356, rxn53877; dG'0 0.0 +/- 0.0 kcal/mol (eQuilibrator); Rhea 55356, 55357, 55358, 55359
11-cis-Retinol <=> 9-cis-Retinol
  55360, rxn53878; dG'0 0.0 +/- 0.0 kcal/mol (eQuilibrator); Rhea 55360, 55361, 55362, 55363
6 Isopentenyldiphosphate + Farnesyldiphosphate => 6 PPi + Solanesyl diphosphate
  55364, rxn53879; Rhea 55364, 55365, 55366, 55367
NADPH + O2 + H+ + Carnitine => H2O + NADP + (CH3)3N + (3R)-3-hydroxy-4-oxobutanoate
  55368, rxn53880; Rhea 55368, 55369, 55370, 55371
O2 + 2 a quinol <=> 2 H2O + 2 a_quinone
  55376, rxn53881; Rhea 55376, 55377, 55378, 55379
NAD + a 3alpha-hydroxy bile acid CoA <=> NADH + H+ + a 3-oxo bile acid CoA
  55380, rxn53882; dG'0 2.2 +/- 0.4 kcal/mol (eQuilibrator); Rhea 55380, 55381, 55382, 55383
6 Isopentenyldiphosphate + pendp => 6 PPi + tetra-trans,hexa-cis-undecaprenyl diphosphate
  55384, rxn53883; Rhea 55384, 55385, 55386, 55387
Sulfur-Acceptors + (3R)-3-hydroxy-2,3-dihydrotabersonine <=> 2 H+ + Donor-H2 + (3R)-3-hydroxy-1,2-didehydro-2,3-dihydrotabersonine
  55388, rxn53884; Rhea 55388, 55389, 55390, 55391; not balanced as written (CI:2)
S-Adenosyl-L-methionine + an adenosine in mRNA <=> S-Adenosyl-homocysteine + H+ + an N(1)-methyladenosine in mRNA
  55392, rxn53885; Rhea 55392, 55393, 55394, 55395; not balanced as written (CPDFORMERROR)
NADH + O2 + H+ + Carnitine => H2O + NAD + (CH3)3N + (3R)-3-hydroxy-4-oxobutanoate
  55396, rxn53886; Rhea 55396, 55397, 55398, 55399
NH3 + 7-cyano-7-carbaguanosine(15) in tRNA <=> archaeosine(15) in tRNA
  55400, rxn53887; Rhea 55400, 55401, 55402, 55403; not balanced as written (CPDFORMERROR)
UDP => UTP
  55404, rxn53888; dG'0 -209.5 +/- 1.5 kcal/mol (dGPredictor); Rhea 55404, 55405, 55406, 55407; not balanced as written (MI:O:-3/P:-1|CI:1)
CDP => CTP
  55408, rxn53889; dG'0 -209.5 +/- 1.5 kcal/mol (dGPredictor); Rhea 55408, 55409, 55410, 55411; not balanced as written (MI:O:-3/P:-1|CI:1)
GDP => GTP
  55412, rxn53890; dG'0 -209.5 +/- 1.5 kcal/mol (dGPredictor); MetaCyc RXN-20670; Rhea 55412, 55413, 55414, 55415; not balanced as written (MI:O:-3/P:-1|CI:1)
O2 + Nerolidol + reduced [NADPH--hemoprotein reductase] <=> 2 H2O + H+ + (3E)-4,8-dimethyl-1,3,7-nonatriene + 1-buten-3-one + oxidized [NADPH--hemoprotein reductase]
  55424, rxn53891; Rhea 55424, 55425, 55426, 55427; not balanced as written (CPDFORMERROR)
O2 + Ferruginol + reduced [NADPH--hemoprotein reductase] <=> H2O + H+ + 11-hydroxyferruginol + oxidized [NADPH--hemoprotein reductase]
  55428, rxn53892; Rhea 55428, 55429, 55430, 55431; not balanced as written (CPDFORMERROR)
3 O2 + 11-hydroxyferruginol + 3 reduced [NADPH--hemoprotein reductase] <=> 4 H2O + 4 H+ + 11,12-dihydroxyabieta-8,11,13-trien-20-oate + 3 oxidized [NADPH--hemoprotein reductase]
  55432, rxn53893; Rhea 55432, 55433, 55434, 55435; not balanced as written (CPDFORMERROR)
O2 + Ferruginol + reduced [NADPH--hemoprotein reductase] <=> H2O + H+ + salviol + oxidized [NADPH--hemoprotein reductase]
  55436, rxn53894; Rhea 55436, 55437, 55438, 55439; not balanced as written (CPDFORMERROR)
O2 + beta-amyrin + reduced [NADPH--hemoprotein reductase] <=> H2O + H+ + 16beta-hydroxy-beta-amyrin + oxidized [NADPH--hemoprotein reductase]
  55440, rxn53895; Rhea 55440, 55441, 55442, 55443; not balanced as written (CPDFORMERROR)
O2 + Caryophyllin + reduced [NADPH--hemoprotein reductase] <=> H2O + H+ + 3beta,16beta-dihydroxyolean-12-en-28-oic acid + oxidized [NADPH--hemoprotein reductase]
  55444, rxn53896; Rhea 55444, 55445, 55446, 55447; not balanced as written (CPDFORMERROR)
2 O2 + a 3',5'-unsubstituted flavanone + 2 reduced [NADPH--hemoprotein reductase] <=> 2 H2O + 2 H+ + a 3',5'-dihydroxyflavanone + 2 oxidized [NADPH--hemoprotein reductase]
  55448, rxn53897; Rhea 55448, 55449, 55450, 55451; not balanced as written (CPDFORMERROR)
O2 + beta-amyrin + reduced [NADPH--hemoprotein reductase] <=> H2O + H+ + 6beta-hydroxy-beta-amyrin + oxidized [NADPH--hemoprotein reductase]
  55452, rxn53898; Rhea 55452, 55453, 55454, 55455; not balanced as written (CPDFORMERROR)
2 O2 + Ferruginol + 2 reduced [NADPH--hemoprotein reductase] <=> 3 H2O + 2 H+ + 12-hydroxyabieta-8,11,13-trien-7-one + 2 oxidized [NADPH--hemoprotein reductase]
  55456, rxn53899; Rhea 55456, 55457, 55458, 55459; not balanced as written (CPDFORMERROR)
2 O2 + 11-hydroxyferruginol + 2 reduced [NADPH--hemoprotein reductase] <=> 3 H2O + 2 H+ + 11-hydroxysugiol + 2 oxidized [NADPH--hemoprotein reductase]
  55460, rxn53900; Rhea 55460, 55461, 55462, 55463; not balanced as written (CPDFORMERROR)
O2 + 11-hydroxysugiol + reduced [NADPH--hemoprotein reductase] <=> H2O + H+ + 11,20-dihydroxysugiol + oxidized [NADPH--hemoprotein reductase]
  55464, rxn53901; Rhea 55464, 55465, 55466, 55467; not balanced as written (CPDFORMERROR)
O2 + 11-hydroxyferruginol + reduced [NADPH--hemoprotein reductase] <=> H2O + H+ + 11,20-dihydroxyferruginol + oxidized [NADPH--hemoprotein reductase]
  55468, rxn53902; Rhea 55468, 55469, 55470, 55471; not balanced as written (CPDFORMERROR)
O2 + 9beta-Pimara-7,15-diene + reduced [NADPH--hemoprotein reductase] <=> H2O + H+ + 9beta-pimara-7,15-diene-3beta-ol + oxidized [NADPH--hemoprotein reductase]
  55472, rxn53903; Rhea 55472, 55473, 55474, 55475; not balanced as written (CPDFORMERROR)
O2 + 2 H+ + an N-acyleicosasphinganine + 2 Fe(II)-[cytochrome b5] <=> H2O + N-acyl-4-hydroxyeicosasphinganine + 2 Fe(III)-[cytochrome b5]
  55476, rxn53904; Rhea 55476, 55477, 55478, 55479; not balanced as written (CPDFORMERROR)
3 O2 + ent-Cassa-12,15-diene + 3 reduced [NADPH--hemoprotein reductase] <=> 4 H2O + 3 H+ + ent-3beta-hydroxycassa-12,15-dien-2-one + 3 oxidized [NADPH--hemoprotein reductase]
  55480, rxn53905; Rhea 55480, 55481, 55482, 55483; not balanced as written (CPDFORMERROR)
O2 + ent-Cassa-12,15-diene + reduced [NADPH--hemoprotein reductase] <=> H2O + H+ + ent-cassa-12,15-dien-2beta-ol + oxidized [NADPH--hemoprotein reductase]
  55484, rxn53906; Rhea 55484, 55485, 55486, 55487; not balanced as written (CPDFORMERROR)
O2 + ent-cassa-12,15-dien-2beta-ol + reduced [NADPH--hemoprotein reductase] <=> 2 H2O + H+ + ent-cassa-12,15-dien-2-one + oxidized [NADPH--hemoprotein reductase]
  55488, rxn53907; Rhea 55488, 55489, 55490, 55491; not balanced as written (CPDFORMERROR)
O2 + ent-cassa-12,15-dien-2-one + reduced [NADPH--hemoprotein reductase] <=> H2O + H+ + ent-3beta-hydroxycassa-12,15-dien-2-one + oxidized [NADPH--hemoprotein reductase]
  55492, rxn53908; Rhea 55492, 55493, 55494, 55495; not balanced as written (CPDFORMERROR)
O2 + ent-cassa-12,15-dien-2beta-ol + reduced [NADPH--hemoprotein reductase] <=> H2O + H+ + 2alpha-hydroxy-ent-cassadiene + oxidized [NADPH--hemoprotein reductase]
  55496, rxn53909; Rhea 55496, 55497, 55498, 55499; not balanced as written (CPDFORMERROR)
O2 + 2alpha-hydroxy-ent-cassadiene + reduced [NADPH--hemoprotein reductase] <=> 2 H2O + H+ + ent-3beta-hydroxycassa-12,15-dien-2-one + oxidized [NADPH--hemoprotein reductase]
  55500, rxn53910; Rhea 55500, 55501, 55502, 55503; not balanced as written (CPDFORMERROR)
O2 + Drimenol + reduced [NADPH--hemoprotein reductase] <=> H2O + H+ + (5S,10S)-(9R)-7-drimene-11,12-diol + oxidized [NADPH--hemoprotein reductase]
  55504, rxn53911; Rhea 55504, 55505, 55506, 55507; not balanced as written (CPDFORMERROR)
2 O2 + Cucurbitadienol + 2 reduced [NADPH--hemoprotein reductase] <=> 3 H2O + 2 H+ + 11-oxocucurbitadienol + 2 oxidized [NADPH--hemoprotein reductase]
  55508, rxn53912; Rhea 55508, 55509, 55510, 55511; not balanced as written (CPDFORMERROR)
O2 + Cucurbitadienol + reduced [NADPH--hemoprotein reductase] <=> H2O + H+ + 11-hydroxycucurbitadienol + oxidized [NADPH--hemoprotein reductase]
  55512, rxn53913; Rhea 55512, 55513, 55514, 55515; not balanced as written (CPDFORMERROR)
O2 + 11-hydroxycucurbitadienol + reduced [NADPH--hemoprotein reductase] <=> 2 H2O + H+ + 11-oxocucurbitadienol + oxidized [NADPH--hemoprotein reductase]
  55516, rxn53914; Rhea 55516, 55517, 55518, 55519; not balanced as written (CPDFORMERROR)
GDP-mannose + an inositol-1-phospho-N-(2-hydroxyacyl)-4R-hydroxysphingoid base <=> GDP + a mannosylinositol-1-phospho-N-(2-hydroxyacyl)-4R-hydroxysphingoid base
  55536, rxn53915; Rhea 55536, 55537, 55538, 55539
40 H2O + 40 ATP + N2 + 12 reduced [2Fe-2S]-[ferredoxin] <=> 40 ADP + 40 Phosphate + 2 NH3 + 26 H+ + 3 H2 + 12 oxidized [2Fe-2S]-[ferredoxin]
  55540, rxn53916; Rhea 55540, 55541, 55542, 55543; not balanced as written (CPDFORMERROR)
S-Adenosyl-L-methionine + L-lysyl-[citrate synthase] <=> S-Adenosyl-homocysteine + H+ + N(6)-methyl-L-lysyl-[citrate synthase]
  55544, rxn53917; Rhea 55544, 55545, 55546, 55547; not balanced as written (CPDFORMERROR)
S-Adenosyl-L-methionine + N(6)-methyl-L-lysyl-[citrate synthase] <=> S-Adenosyl-homocysteine + H+ + N(6),N(6)-dimethyl-L-lysyl-[citrate synthase]
  55548, rxn53918; Rhea 55548, 55549, 55550, 55551; not balanced as written (CPDFORMERROR)
S-Adenosyl-L-methionine + N(6),N(6)-dimethyl-L-lysyl-[citrate synthase] <=> S-Adenosyl-homocysteine + H+ + N(6),N(6),N(6)-trimethyl-L-lysyl-[citrate synthase]
  55552, rxn53919; Rhea 55552, 55553, 55554, 55555; not balanced as written (CPDFORMERROR)
a hydroperoxyeicosatetraenoate <=> H2O + Oxoicosatetraenoates
  55556, rxn53920; Rhea 55556, 55557, 55558, 55559; not balanced as written (CPDFORMERROR)
a hydroperoxyeicosatetraenoate <=> a hydroxy-epoxy-eicosatetraenoate
  55560, rxn53921; Rhea 55560, 55561, 55562, 55563; not balanced as written (CPDFORMERROR)
S-Adenosyl-L-methionine + an adenosine in mRNA <=> S-Adenosyl-homocysteine + H+ + an N(6)-methyladenosine in mRNA
  55584, rxn53922; Rhea 55584, 55585, 55586, 55587; not balanced as written (CPDFORMERROR)
L-1-phosphatidyl-inositols + an N-acyl-sphingoid base <=> a 1,2-diacyl-sn-glycerol + an inositol-1-phosphoceramide
  55588, rxn53923; Rhea 55588, 55589, 55590, 55591
H2O + 2 (3R)-hydroxydecanoyl-[ACP] <=> H+ + 2 ACP + (3R)-3-[(3R)-3-hydroxydecanoyloxy]decanoate
  55592, rxn53924; Rhea 55592, 55593, 55594, 55595; not balanced as written (CPDFORMERROR)
UDP-GalNAc + globoside NOR1 <=> UDP + H+ + globoside NORint
  55596, rxn53925; Rhea 55596, 55597, 55598, 55599
GDP-mannose + an inositol-1-phosphodihydroceramide <=> GDP + H+ + a mannosylinositol-1-phosphoceramide
  55600, rxn53926; Rhea 55600, 55601, 55602, 55603
L-1-phosphatidyl-inositols + a mannosylinositol-1-phospho-N-acyl-sphingoid base <=> a 1,2-diacyl-sn-glycerol + an inositol phosphomannosylnositol-1-phospho-N-acylsphingoid base
  55604, rxn53927; Rhea 55604, 55605, 55606, 55607
L-1-phosphatidyl-inositols + a mannosylinositol-1-phospho-N-(2-hydroxyacyl)-4R-hydroxysphingoid base <=> a 1,2-diacyl-sn-glycerol + an inositol phosphomannosylnositol-1-phospho-N-(2-hydroxyacyl)-4R-hydroxysphingoid base
  55608, rxn53928; Rhea 55608, 55609, 55610, 55611
H2O + an N(1)-methyl-2'-deoxyadenosine in double-stranded DNA <=> H+ + 1-Methyladenine + a 2'-deoxyribose 5'-phosphate in double-stranded DNA
  55612, rxn53929; Rhea 55612, 55613, 55614, 55615; not balanced as written (CPDFORMERROR)
a carotenoid psi-end group <=> a carotenoid epsilon-end group
  55616, rxn53930; Rhea 55616, 55617, 55618, 55619
a carotenoid psi-end group <=> a carotenoid beta-end derivative
  55620, rxn53931; Rhea 55620, 55621, 55622, 55623
H2O + an N(3)-methyl-2'-deoxycytidine in double-stranded DNA <=> H+ + N3-methylcytosine + a 2'-deoxyribose 5'-phosphate in double-stranded DNA
  55624, rxn53932; Rhea 55624, 55625, 55626, 55627; not balanced as written (CPDFORMERROR)
ATP + 1,2-dioctanoyl-sn-glycero-3-phospho-(1D-myo-inositol-4,5-bisphosphate) <=> ADP + H+ + 1,2-dioctanoyl-sn-glycero-3-phospho-(1D-myo-inositol-3,4,5-trisphosphate)
  55632, rxn53933; dG'0 -4.9 +/- 0.4 kcal/mol (eQuilibrator); Rhea 55632, 55633, 55634, 55635
H2O + ATP + Carbamoylphosphate + C-terminal L-cysteinyl-[HypE protein] <=> Phosphate + PPi + AMP + H+ + C-terminal S-carboxamide-L-cysteinyl-[HypE protein]
  55636, rxn53934; Rhea 55636, 55637, 55638, 55639; not balanced as written (CPDFORMERROR)
O-Carbamoyladenylate + C-terminal L-cysteinyl-[HypE protein] <=> AMP + H+ + C-terminal S-carboxamide-L-cysteinyl-[HypE protein]
  55640, rxn53935; Rhea 55640, 55641, 55642, 55643; not balanced as written (CPDFORMERROR)
ATP + C-terminal S-carboxamide-L-cysteinyl-[HypE protein] <=> ADP + Phosphate + H+ + C-terminal S-cyanate-L-cysteinyl-[HypE protein]
  55644, rxn53936; Rhea 55644, 55645, 55646, 55647; not balanced as written (CPDFORMERROR)
O2 + 2-Oxoglutarate + validoxylamine A => CO2 + Succinate + validoxylamine B
  55648, rxn53937; Rhea 55648, 55649, 55650, 55651
H2O + Phosphatidylinositol 4-phosphate <=> Phosphate + L-1-phosphatidyl-inositols
  55652, rxn53938; Rhea 55652, 55653, 55654, 55655
2 Sulfur-Acceptors + a carotenoid beta-end derivative <=> 4 H+ + 2 Donor-H2 + a carotenoid chi-end derivative
  55656, rxn53939; Rhea 55656, 55657, 55658, 55659; not balanced as written (CI:4)
2 O2 + 4 H+ + beta-Carotene + 2 Donor-H2 <=> 3 H2O + Echinenone + 2 Sulfur-Acceptors
  55660, rxn53940; Rhea 55660, 55661, 55662, 55663; not balanced as written (CI:-4)
2 O2 + 4 H+ + Echinenone + 2 Donor-H2 <=> 3 H2O + Canthaxanthin + 2 Sulfur-Acceptors
  55664, rxn53941; Rhea 55664, 55665, 55666, 55667; not balanced as written (CI:-4)
NAD + 11-cis-retinol--[retinol-binding protein] <=> NADH + H+ + 11-cis-retinal--[retinol-binding protein]
  55668, rxn53942; Rhea 55668, 55669, 55670, 55671; not balanced as written (CPDFORMERROR)
UDP-N-acetylglucosamine + 4-O-[(D-ribitylphospho)(n)-di{(2R)-glycerylphospho}]-N-acetyl-beta-D-mannosaminyl-(1->4)-N-acetyl-alpha-D-glucosaminyl di-trans,octa-cis-undecaprenyl diphosphate <=> UDP + H+ + 4-O-([2-N-acetyl-beta-D-glucosaminyl-1-D-ribitylphospho](n)-di{[2R]-1-glycerylphospho})-N-acetyl-beta-D-mannosaminyl-(1->4)-N-acetyl-alpha-D-glucosaminyl di-trans,octa-cis-undecaprenyl diphosphate
  55672, rxn53943; Rhea 55672, 55673, 55674, 55675; not balanced as written (CPDFORMERROR)
NH3 + Chorismate <=> H2O + 2-amino-2-deoxyisochorismic acid
  55676, rxn53944; dG'0 -1.3 +/- 0.3 kcal/mol (openTECR); MetaCyc RXN-22711; Rhea 55676, 55677, 55678, 55679
2-amino-2-deoxyisochorismic acid => Pyruvate + H+ + Anthranilate
  55680, rxn53945; MetaCyc RXN-22729; Rhea 55680, 55681, 55682, 55683
H2O + an N-acyl-(4R)-4-hydroxysphinganine-1-phosphoinositol <=> H+ + Inositol 1-phosphate + Ceramide II
  55688, rxn53946; Rhea 55688, 55689, 55690, 55691
H2O + an inositol-1-phosphoceramide <=> H+ + Inositol 1-phosphate + an N-acyl-sphingoid base
  55692, rxn53947; Rhea 55692, 55693, 55694, 55695
H2O + a mannosylinositol-1-phospho-N-acyl-sphingoid base <=> H+ + mannose-1D-myo-inositol 1-phosphate + an N-acyl-sphingoid base
  55696, rxn53948; Rhea 55696, 55697, 55698, 55699
H2O + an inositol phosphomannosylinositol-1-phospho-N-acyl-(4R)-4-hydroxysphinganine <=> H+ + Ceramide II + mannose-(1D-myo-inositol 1-phosphate)2
  55700, rxn53949; Rhea 55700, 55701, 55702, 55703
NAD + Glycine + [ADP-thiazole synthase]-L-cysteine <=> 3 H2O + 2 H+ + Nicotinamide + 2-carboxylate-4-methyl-5-beta-(ethyl adenosine 5-diphosphate) thiazole + [ADP-thiazole synthase]-dehydroalanine
  55708, rxn53950; Rhea 55708, 55709, 55710, 55711; not balanced as written (CPDFORMERROR)
H2O + (S,S)-3-(9Z-octadecenoyl)-sn-glycero-1-phospho-(3'-(9Z-octadecenoyl)-1'-sn-glycerol) => H+ + Oleate + (S,S)-3-(9Z-octadecenoyl)-sn-glycero-1-phospho-(1'-sn-glycerol)
  55712, rxn53951; dG'0 -5.7 +/- 0.6 kcal/mol (eQuilibrator); Rhea 55712, 55713, 55714, 55715
H2O + (S,S)-2-(9Z-octadecenoyl)-sn-glycero-1-phospho-(2'-(9Z-octadecenoyl)-1'-sn-glycerol) => H+ + Oleate + (S,S)-2-(9Z-octadecenoyl)-sn-glycero-1-phospho-(1'-sn-glycerol)
  55716, rxn53952; dG'0 -6.7 +/- 0.6 kcal/mol (eQuilibrator); Rhea 55716, 55717, 55718, 55719
ATP + 17-(4-hydroxyphenyl)heptadecanoate + holo-[(phenol)carboxyphthiodiolenone synthase] <=> PPi + AMP + 17-(4-hydroxyphenyl)heptadecanoyl-[(phenol)carboxyphthiodiolenone synthase]
  55720, rxn53953; Rhea 55720, 55721, 55722, 55723; not balanced as written (CPDFORMERROR)
17-(4-hydroxyphenyl)heptadecanoyl adenylate + holo-[(phenol)carboxyphthiodiolenone synthase] <=> AMP + H+ + 17-(4-hydroxyphenyl)heptadecanoyl-[(phenol)carboxyphthiodiolenone synthase]
  55724, rxn53954; Rhea 55724, 55725, 55726, 55727; not balanced as written (CPDFORMERROR)
ATP + 19-(4-hydroxyphenyl)nonadecanoate + holo-[(phenol)carboxyphthiodiolenone synthase] <=> PPi + AMP + 19-(4-hydroxyphenyl)nonadecanoyl-[(phenol)carboxyphthiodiolenone synthase]
  55728, rxn53955; Rhea 55728, 55729, 55730, 55731; not balanced as written (CPDFORMERROR)
19-(4-hydroxyphenyl)nonadecanoyl adenylate + holo-[(phenol)carboxyphthiodiolenone synthase] <=> AMP + H+ + 19-(4-hydroxyphenyl)nonadecanoyl-[(phenol)carboxyphthiodiolenone synthase]
  55732, rxn53956; Rhea 55732, 55733, 55734, 55735; not balanced as written (CPDFORMERROR)